Corynebacterium tuberculostearicum strain DSM 44922 (BioModels MODEL2407310001): Atrazine degradation
Organism: Corynebacterium tuberculostearicum
1 reaction and 1 gene.
The model assigns no subsystems; reactions are grouped by the KEGG pathway of their KEGG reaction, so a group may be only a fragment of its pathway.

1. Allophanate hydrolase (ALPHNH), EC 3.5.1.54
   Allophanate + H2O + 3 H+ → 2 CO2 + 2 Ammonium  (cytosol)
   Genes: WP_179387479.1
   Rhea 19029, 19030; KEGG R00005; MetaNetX MNXR95786